Pathway figure: Calcineurin signaling pathway in mammals, fungi, and protists
Paper: Calcium-calmodulin-calcineurin signaling: A globally conserved virulence cascade in eukaryotic microbial pathogens. Hee-Soo Park, et al. Cell Host Microbe. ;26(4):453-462. PMC6788756, F1

Caption: In response to external or internal signals, intracellular calcium concentrations increase via uptake from the extracellular milieu or by release from intracellular stores. Calcium ions bind to the calcium binding protein calmodulin, which in turn binds to and stimulates calcineurin protein phosphatase activity. Activated calcineurin dephosphorylates target proteins, including NFAT and Crz1, enabling appropriate cellular responses.
